Proposed biosynthetic pathway of UDP-GlcNAc(3NAc)A in N
Disrupted Synthesis of a Di-N-acetylated Sugar Perturbs Mature Glycoform Structure and Microheterogeneity in the O-Linked Protein Glycosylation System of Neisseria elongata subsp. glycolytica. Nelson Wang, et al. J Bacteriol. 2019 Jan 1;201(1):e00522-18. PMC6287464, F2

Proposed biosynthetic pathway of UDP-GlcNAc(3NAc)A in N. elongata subsp. glycolytica. The N. elongata subsp. glycolytica strain ATCC 29315 genome contains four ORFs whose corresponding products could function in UDP-GlcNAc(3NAc)A biosynthesis. The experimentally defined P. aeruginosa WbpABED pathway components are shown in gray (). Identity percentages are shown in parentheses. N. elongata subsp. glycolytica Pgl homologue designations: Nelon10580, PglJ; Nelon10585, PglK; Nelon05890, PglM; and Nelon05885, PglN.
